MNXR103517: RE1527

Reaction: NADH + 3-oxolaur-6-cis-enoyl-CoA + H(+) = (3S)-3-hydroxydodec-cis-6-enoyl-CoA + NAD(+)
Mass and charge balanced.

The same reaction in each source database:
- BiGG RE1527C (RE1527): H+ + Nicotinamide adenine dinucleotide - reduced + 3-oxolaur-6-cis-enoyl-CoA = Nicotinamide adenine dinucleotide + (3S)-3-hydroxydodec-cis-6-enoyl-CoA
- BiGG RE1527M (3-Hydroxyacyl Coenzyme A Dehydrogenase): H+ + Nicotinamide adenine dinucleotide - reduced + 3-oxolaur-6-cis-enoyl-CoA = Nicotinamide adenine dinucleotide + (3S)-3-hydroxydodec-cis-6-enoyl-CoA
- BiGG RE1527X: H+ + Nicotinamide adenine dinucleotide - reduced + 3-oxolaur-6-cis-enoyl-CoA = Nicotinamide adenine dinucleotide + (3S)-3-hydroxydodec-cis-6-enoyl-CoA
- VMH RE1527C: Nicotinamide adenine dinucleotide + (3S)-3-hydroxydodec-cis-6-enoyl-CoA => h + Nicotinamide adenine dinucleotide - reduced + 3-oxolaur-6-cis-enoyl-CoA
- VMH RE1527M: Nicotinamide adenine dinucleotide + (3S)-3-hydroxydodec-cis-6-enoyl-CoA => h + Nicotinamide adenine dinucleotide - reduced + 3-oxolaur-6-cis-enoyl-CoA
- VMH RE1527X: Nicotinamide adenine dinucleotide + (3S)-3-hydroxydodec-cis-6-enoyl-CoA => h + Nicotinamide adenine dinucleotide - reduced + 3-oxolaur-6-cis-enoyl-CoA
